Pathway figure: Targeting ligand-dependent wnt pathway dysregulation in gastrointestinal cancers through porcupine inhibition
Paper: Targeting ligand-dependent wnt pathway dysregulation in gastrointestinal cancers through porcupine inhibition. Dustin J. Flanagan, et al. Pharmacol Ther. 2022 Oct;238:None-None. PMC9531712, F1
Candidate Homo sapiens genes, from OCR of the figure and alias matching: CTNNB1, LRP6, LRP5, GSK3B, APC, ATF2, JUN, ROR2, ROR1, DAAM1, CDC42, RHOA

Caption: Canonical and Non-canonical Wnt Signaling in CancerBoth canonical and non-canonical Wnt ligands require Porcupine activity for secretion. Canonical Wnts bind Frizzled receptors in complex with LRP5/6 to activate downstream signaling by phosphorylation and stabilization of β-catenin, which enters the nucleus to activate gene transcript via TCF/LEFs. Non-canonical Wnts also act via Frizzled receptors, activating ROR1/2 or recruiting Daam1 to activate the planar cell polarity (PCP) pathways, which can activate gene transcription or promote actin cytoskeleton rearrangements. Both pathways are subject to extracellular regulation, with R-spondins (RSPO) potentiating canonical signaling, and the ubiquitin-ligase RNF43 (or its close relative ZNRF3) and Dkk acting as negative regulators (depicted in red). sFRPs may act as positive or negative regulators of canonical signalling depending on context. sFRPs and RNF43 can also regulate non-canonical signaling, although Dkks have been shown to activate PCP pathways, in one of several examples of cross-talk between different Wnt pathways. LRP: low-density lipoprotein receptor-related protein, APC: adenenomatous polyposis coli, GSK3β: Glycogen synthase kinase 3β, CK1α: casein kinase 1α, Daam1: dishevelled associated activator of morphogenesis 1, Dvl: dishevelled; ROR1/2, receptor-tyrosine kinase-like orphan receptor 1/2, TCF/LEF: transcription factor/lymphoid enhancer binding factors, sFRP: secreted frizzled-related protein, Dkk; Dikkopf.
